15alpha-stemmadenine intermediate II (cpd38249) in ModelSEED biochemistry

formula C21H24N2O3, charge 0; SMILES C/C=C1/CN2CCc3c([nH]c4ccccc34)[C@@](C=O)(C(=O)OC)[C@H]1CC2; InChIKey CDAXKECXRUNDCS-OSZHWHEXSA-N

Synonyms: intermediate II; methyl (1R,2S,16E)-16-ethylidene-2-formyl-4,14-diazatetracyclo[12.2.2.03,11.05,10]octadeca-3(11),5(10),6,8-tetraene-2-carboxylate

MetaCyc CPD-21558; ChEBI 142667

Formed in:
- NADP + Stemmadenine <=> NADPH + H+ + 15alpha-stemmadenine intermediate II (rxn54497)
Consumed in:
- H2O + 15alpha-stemmadenine intermediate II => Formate + (16R)-deshydroxymethyl-stemmadenine (rxn54494)
- H2O + 15alpha-stemmadenine intermediate II => Formate + (16S)-deshydroxymethyl-stemmadenine (rxn54495)
- NADP + 15alpha-stemmadenine intermediate II <=> NADPH + 15alpha-stemmadenine intermediate I (rxn54496)